RO60 (Homo sapiens): relations recorded in Comparative Toxicogenomics Database
This database curates links between chemicals and genes. Its gene-to-gene pairs are inferred by rule, often only because both genes are linked to the same chemical, so the cited papers may not show a direct effect.

RO60 has its expression controlled by FGF2 [PMID 37664457].
RO60 has its state changed by OGA.
RO60 is affected by 2,4-dibromophenyl 2,4,6-tribromophenyl ether [PMID 31675489]; 2-methylcholine [PMID 21179406]; Arsenic [PMID 25304211]; Cuprizon [PMID 34122009]; FR900359 [PMID 37730182]; Gold [PMID 25523186]; Resveratrol [PMID 23557933]; Rosiglitazone [PMID 25596134]; Selenium [PMID 19244175]; Vitamin E [PMID 19244175]; Zinc deficiency [PMID 15226459]; acrolein [PMID 32699268]; aflatoxin B1 [PMID 27153756]; all-trans-retinoic acid [PMID 33167477]; alpha-pinene [PMID 32699268]; bisphenol A [PMID 37567409]; bisphenol F [PMID 34186270]; cadmium dichloride [PMID 24527689]; chloroacetaldehyde [PMID 25596134]; cidofovir anhydrous [PMID 25596134]; cisplatin [PMID 25596134]; clodronic acid [PMID 25596134]; crotonaldehyde [PMID 20471460]; cyclosporin A [PMID 25596134]; dicrotophos [PMID 28302478].
RO60 is affected by dioxygen [PMID 25596134]; enzyme inhibitor [PMID 23301498]; fenofibrate [PMID 25596134]; geldanamycin [PMID 26705709]; hydrogen peroxide [PMID 21179406]; ifosfamide [PMID 25596134]; indometacin [PMID 16984733]; iron dichloride [PMID 35984750]; isotretinoin [PMID 20436886]; ivermectin [PMID 32959892]; methylmercury chloride [PMID 28001369]; nickel dichloride [PMID 17312168]; ozone [PMID 32699268]; ribonucleotide; trichostatin A [PMID 24935251]; urethane [PMID 28818685]; valproic acid [PMID 23179753, 29154799, 29427782]; volatile organic compound [PMID 32699268]; zinc sulfate [PMID 15226459].